Scheme of the glycogen synthase kinase-3 (GSK3) signaling pathway modulated by ketamine
Ketamine-induced inhibition of glycogen synthase kinase-3 contributes to the augmentation of AMPA receptor signaling. Eléonore Beurel, et al. Bipolar Disord. ;18(6):473-480. PMC5071181, F5

Scheme of the glycogen synthase kinase-3 (GSK3) signaling pathway modulated by ketamine. Prior to ketamine exposure, N-methyl-D-aspartate (NMDA) receptor activity maintains GSK3 active, which phosphorylates post-synaptic density-95 (PSD-95) to promote intracellular trafficking of α-amino-3-hydroxy-5-methylisoxazole-4-propionic acid (AMPA) receptors. Ketamine blocks NMDA receptors, causing increased inhibitory serine-phosphorylation of GSK3, inhibiting its phosphorylation of PSD-95, leading to increased cellular membrane levels of the glutamate receptor (GluA)1 subunit of AMPA receptors. Dashed lines indicate signaling blocked by inhibition of GSK3 after ketamine treatment.
